Equation: (9Z)-hexadecenoyl-[ACP] + malonyl-[ACP] + H(+) = 3-oxo-(11Z)-octadecenoyl-[ACP] + holo-[ACP] + CO2
Left side:
- (9Z)-hexadecenoyl-[ACP]: GENERIC:10800; reactive part O-(S-9Z-hexadecenoylpantetheine-4'-phosphoryl)-L-serine residue (CHEBI:83989)
- malonyl-[ACP]: GENERIC:9623; reactive part O-(S-malonylpantetheine-4'-phosphoryl)-L-serine residue (CHEBI:78449)
- H(+) [hydron]: CHEBI:15378; formula H, charge 1; SMILES [H+]
Right side:
- 3-oxo-(11Z)-octadecenoyl-[ACP]: GENERIC:14074; reactive part O-(S-3-oxo-(11Z)-octadecenoylpantetheine-4'-phosphoryl)-L-serine residue (CHEBI:138538)
- holo-[ACP]: GENERIC:9685; reactive part O-(pantetheine-4'-phosphoryl)-L-serine residue (CHEBI:64479)
- CO2 [carbon dioxide]: CHEBI:16526; formula CO2, charge 0; SMILES O=C=O
Reaction SMILES (left to right): *N[C@@H](COP(=O)([O-])OCC(C)(C)[C@@H](O)C(=O)NCCC(=O)NCCSC(=O)CCCCCCC/C=C\CCCCCC)C(*)=O.*N[C@@H](COP(=O)([O-])OCC(C)(C)[C@@H](O)C(=O)NCCC(=O)NCCSC(=O)CC(=O)[O-])C(*)=O.[H+]>>*N[C@@H](COP(=O)([O-])OCC(C)(C)[C@@H](O)C(=O)NCCC(=O)NCCSC(=O)CC(=O)CCCCCCC/C=C\CCCCCC)C(*)=O.*N[C@@H](COP(=O)([O-])OCC(C)(C)[C@@H](O)C(=O)NCCC(=O)NCCS)C(*)=O.O=C=O
Status: approved, chemically balanced.
Specific form of: a fatty acyl-[ACP] + malonyl-[ACP] + H(+) = a 3-oxoacyl-[ACP] + holo-[ACP] + CO2 (RHEA:22836)

Enzymes curated in Swiss-Prot (17 proteins, 17 organisms):
- Escherichia coli (strain K12): fabF (P0AAI5; physiological direction left-to-right; experimental; PMID:9013860, PMID:6988423)
- Bacillus subtilis (strain 168): fabF (O34340; by similarity)
- Coxiella burnetii (strain RSA 493 / Nine Mile phase I): fabF (Q83E37; by similarity)
- Escherichia coli O157:H7: fabF (P0AAI7; by similarity)
- Escherichia coli O6:H1 (strain CFT073 / ATCC 700928 / UPEC): fabF (P0AAI6; by similarity)
- Rhizobium meliloti (strain 1021) (Ensifer meliloti) (Sinorhizobium meliloti): fabF (P56902; by similarity)
- Shigella flexneri: fabF (P0AAI8; by similarity)
- Staphylococcus aureus: fabF (Q5TKS0; by similarity)
- Staphylococcus aureus (strain COL): fabF (Q5HHA1; by similarity)
- Staphylococcus aureus (strain MRSA252): fabF (Q6GIA3; by similarity)
- Staphylococcus aureus (strain MSSA476): fabF (Q6GAU2; by similarity)
- Staphylococcus aureus (strain MW2): fabF (Q8NXE1; by similarity)
- Staphylococcus aureus (strain Mu50 / ATCC 700699): fabF (Q99VA6; by similarity)
- Staphylococcus aureus (strain N315): fabF (Q7A6F8; by similarity)
- Synechocystis sp. (strain ATCC 27184 / PCC 6803 / Kazusa): fabF (P73283; by similarity)
- Vibrio cholerae serotype O1 (strain ATCC 39315 / El Tor Inaba N16961): fabF (Q9KQH9; by similarity)
- Vibrio harveyi (Beneckea harveyi): fabF (P55338; by similarity)

Literature: PMID:7002930, PMID:12837788, PMID:7768872, PMID:6988423, PMID:237914, PMID:9013860

Enzyme classification: EC 2.3.1.179, beta-ketoacyl-[acyl-carrier-protein] synthase II
Gene Ontology function: GO:0004315 3-oxoacyl-[acyl-carrier-protein] synthase activity
Cross-references: EcoCyc 2.3.1.179-RXN; MetaCyc 2.3.1.179-RXN
Rhea entry RHEA:55040.
